# Aminophylline hydrate (JP19)
KEGG drug D05429

[Properties]
- Formula: (C7H8N4O2)2. C2H8N2. xH2O

[Efficacy]
- Bronchodilator, Cardiotonic, Phosphodiesterase inhibitor

[Diseases]
- Asthma
- Emphysema

[Pathways of the targets]
- Calcium signaling pathway (hsa04020)
- cGMP-PKG signaling pathway (hsa04022)
- cAMP signaling pathway (hsa04024)
- Neuroactive ligand-receptor interaction (hsa04080)
- Vascular smooth muscle contraction (hsa04270)

[Metabolism]
- Enzyme: CYP1A2

[Class]
- Respiratory system agent
- DG01616  Xanthine derivative
- DG01609  Xanthine-type bronchodilator
- Metabolizing enzyme substrate
- DG01892  CYP1A2 substrate

[Classification]
- Anatomical Therapeutic Chemical (ATC) classification > R RESPIRATORY SYSTEM > R03 DRUGS FOR OBSTRUCTIVE AIRWAY DISEASES > R03D OTHER SYSTEMIC DRUGS FOR OBSTRUCTIVE AIRWAY DISEASES > R03DA Xanthines > R03DA05 Aminophylline
- USP drug classification > Respiratory Tract/Pulmonary Agents > Phosphodiesterase Inhibitors, Airways Disease > Aminophylline
- Therapeutic category of drugs in Japan > 2  Agents affecting individual organs > 21  Cardiovascular agents > 211  Cardiotonics > 2115  Caffeines
- Risk category of Japanese OTC drugs > First-class OTC drugs > Inorganic and organic chemicals > Aminophylline
- Drug groups > Respiratory system agent > DG01616  Xanthine derivative > DG01609  Xanthine-type bronchodilator > DG01062  Aminophylline
- Drug groups > Metabolizing enzyme substrate > DG01892  CYP1A2 substrate > DG01062  Aminophylline
- Target-based classification of drugs > G Protein-coupled receptors > Rhodopsin family > Adenosine > ADORA1
- Target-based classification of drugs > G Protein-coupled receptors > Rhodopsin family > Adenosine > ADORA2B
- Target-based classification of drugs > Enzymes > Hydrolases (EC3) > Phosphodiesterases > PDE
- Drugs listed in the Japanese Pharmacopoeia > Chemicals
- Drug metabolizing enzymes and transporters [br08309.html] > Drug metabolizing enzymes

[Comment]
- Xanthine derivative
- Therapeutic category: 2115
- ATC code: R03DA05
- Chemical structure group: DG01062
- Product (DG01062): D05429<JP> D11630<US>

[Cross-references]
- PubChem: 47207100
- LigandBox: D05429
